Pyridoxal phosphate (Vitamin B6) salvage

Organism: Cryptosporidium muris RN66
Source: Library of Apicomplexan Metabolic Pathways (LAMP)

Pyridoxal 5’-phosphate (PLP) is the active form of vitamin B6, whereas pyridoxamine, pyridoxal and pyridoxine and their phosphate esters form the vitamin B6 complex. PLP is a cofactor crucial for the functioning of many enzymes involved in amino acid metabolism. There are two different routes of de novo PLP synthesis present in different organisms. In the DOXP-dependent first route, the PLP precursor pyridoxine 5’-phosphate (PNP) is produced from 4-phosphohydroxyl-L-threonine (4PHT) and 1-deoxy-D-xylulose-5-phosphate (DOXP) by the actions of the enzymes PdxA and PdxJ. These precursors are synthesised from two independent pathways from metabolites of carbohydrate metabolism. PNP can then be converted to PLP by the enzyme pyridoxal 5’-phosphate synthase (pyridoxamine/pyridoxine 5’-phosphate oxidase). In the DOXP-independent second route, PLP synthesis is catalysed by the actions of Pdx1 and Pdx2 with glutamine, ribulose 5-phosphate (or ribose 5-phosphate) and glyceraldehyde 3-phosphate (or glycerone phosphate) as substrates [1]. PLP is de novo synthesised in the apicomplexans Plasmodium falciparum and Toxoplasma gondii through the DOXP-independent second route. These biosynthesis enzymes and the enzymes of the DOXP-dependent route are absent in the Cryptosporidium species suggesting the absence of biosynthetic capability.
The pyridoxine, pyridoxamine and pyridoxal can be phosphorylated with the action of the enzyme pyridoxal kinase (PdxK) and the first two can be converted to the later by the action of pyridoxal 5’-phosphate synthase. The genes for these two enzymes are present in Cryptosporidium muris as in P. falciparum and T. gondii. Although these enzymes are absent in Cryptosporidium parvum and Cryptosporidium hominis, PLP dependent enzymes are present in all three Cryptosporidium species. The presence of these two enzymes in C. muris suggests that they can salvage pyridoxal, pyridoxamine and pyridoxine and can interconvert them to the active PLP.
Pyridoxal phosphate dependent enzymes in C. muris genome

Enzymes:
- Pyridoxal 5'-phosphate synthase; EC Number: 1.4.3.5; Gene id: CMU_007920
- Pyridoxal kinase; EC Number: 2.7.1.35; Gene id: CMU_036230
- Serine hydroxymethyltransferase; EC Number: 2.1.2.1; Gene id: CMU_026590
- Serine hydroxymethyltransferase; EC Number: 2.1.2.1; Gene id: CMU_026630
- Serine C-palmitoyltransferase; EC Number: 2.3.1.50; Gene id: CMU_016830
- Bifunctional adenosylmethionine-8-amino-7-oxononanoate transaminase/dethiobiotin synthase; EC Number: 2.6.1.62; 6.3.3.3; Gene id: CMU_028160
- Cysteine desulfurase; EC Number: 2.8.1.7; Gene id: CMU_018170
- Cysteine desulfurase; EC Number: 2.8.1.7; Gene id: CMU_042710
- Phosphatidylserine decarboxylase; EC Number: 4.1.1.65; Gene id: CMU_001440
- Alanine racemase; EC Number: 5.1.1.1; Gene id: CMU_041300
